D-alanine biosynthesis in Streptococcus pyogenes serotype M28 (strain MGAS6180)

Class: Amino-acid biosynthesis

Sub-pathway: D-alanine from L-alanine
Step 1 of 1: Alanine racemase, gene alr (M28_Spy1522), UniProt Q48RM8, EC 5.1.1.1
  L-alanine = D-alanine [RHEA:20249]
  Cofactors: pyridoxal 5'-phosphate
  Function: Catalyzes the interconversion of L-alanine and D-alanine. May also act on other amino acids.
  Evidence for the pathway: by sequence model
